Candidate Homo sapiens genes, from OCR of the figure and alias matching: RNF125, TRIM25, MAVS, CTD, TRADD, TANK, TBK1, IRF3

Caption: RIG-I signaling pathway. 1) In resting cells RIG-I is maintained in a resting state in the cytosol characterized by a ‘closed fist’ conformation with the RD and CARD domains folded over the helicase domain. Interactions with LGP2 may be important for regulating RIG-I. 2) Upon recognition of an RNA ligand containing PAMP motif and exposed 5′ppp RIG-I is ubiquitinated and hydrolyzes ATP to promote a conformational change that holds the ligand PAMP RNA in the RNA binding groove of the RD. 3) Interactions with PACT, ZAPS, TRIM25 and 14–3–3ε lead to formation of a RIG-I translocase that moves from a soluble compartment in the cell to the mitochondrial associated membranes (MAM) where the complex engages MAVS for downstream signaling. The MAM is a specialized extension of outer mitochondria membrane (Mito) and endoplasmic reticulum (ER) that form a synapse to create an innate immune signaling platform. 4) CARD-CARD interactions between RIG-I and MAVS then initiate activation of the MAVS ‘signalosome’ which includes TRAF2, 3, and 6, TRADD, TANK, the IRF3 kinases TBK1 and/or IKKε, and the NF-κB kinase complex. 5) Signaling through these kinases activates IRF3 and NF-κB. 6) Phosphorylated IRF3 and activated NF-κB translocate to the nucleus and initiate transcription of genes encoding products with antiviral, proinflammatory, and immune-regulatory actions.
Paper: RIG-I in RNA virus recognition. Alison M. Kell, et al. Virology. ;0:110-121. PMC4424084, Figure 1
Pathway figure: RIG-I signaling pathway
